A KEGG ortholog group

Reactions catalysed:
* Prostaglandin H2 <=> Thromboxane A2 (R02268)

Pathways:
* Arachidonic acid metabolism (map00590)
* Metabolic pathways (map01100)
* Platelet activation (map04611)

Diseases:
* Diaphyseal dysplasia with anemia (H00490)

Functional classification:
* KEGG Orthology (KO) > Brite Hierarchies > Protein families: metabolism > Cytochrome P450
* Enzymes > 5. Isomerases > 5.3  Intramolecular oxidoreductases > 5.3.99  Other intramolecular oxidoreductases > 5.3.99.5  this ortholog
* Cytochrome P450 > Cytochrome P450, animal type > CYP5 family

This ortholog is thromboxane-A synthase.
KEGG ortholog K01832
Symbol: TBXAS1, CYP5A
EC: 5.3.99.5

Genes in model organisms:
* Homo sapiens (human): TBXAS1
* Mus musculus (house mouse): Tbxas1
* Rattus norvegicus (rat): Tbxas1
* Danio rerio (zebrafish): tbxas1

Cross-references:
* GO: 0004796

References:
* Yokoyama C et al. Molecular cloning of human platelet thromboxane A synthase. Biochem Biophys Res Commun 178:1479-84 (1991) PMID:1714723
